Prolactin regulatory element-binding protein (gene PREB, UniProt Q9HCU5, HMDBP11492, locus 2p23.3); also called Mammalian guanine nucleotide exchange factor mSec12

Organism: Homo sapiens
Location: Nucleus; Endoplasmic reticulum membrane; Single-pass membrane protein
General function: Involved in DNA binding
Specific function: Was first identified based on its probable role in the regulation of pituitary gene transcription. Binds to the prolactin gene (PRL) promoter and seems to activate transcription. Guanine nucleotide exchange factor that activates SARA2. Required for the formation of COPII transport vesicles from the ER
Domains: WD40 (PF00400)

Associated metabolites
Guanosine triphosphate; Guanosine diphosphate; Guanosine monophosphate

References
PMID 14702039, PMID 15489334, PMID 10920239, PMID 12735795